RHEA:67456: 1,2-di-(9Z,12Z-octadecadienoyl)-sn-glycero-3-phosphocholine + 1'-[1,2-di-(9Z,12Z-octadecadienoyl)-sn-glycero-3-phospho]-3'-[1-(9Z,12Z-octadecadienoyl)-sn-glycero-3-phospho]-glycerol = 1-(9Z,12Z)-octadecadienoyl-sn-glycero-3-phosphocholine + 1',3'-bis-[1,2-di-(9Z,12Z-octadecadienoyl)-sn-glycero-3-phospho]-glycerol

Left side:
- 1,2-di-(9Z,12Z-octadecadienoyl)-sn-glycero-3-phosphocholine [1,2-di-[(9Z,12Z)-octadecadienoyl]-sn-glycero-3-phosphocholine]: CHEBI:42027; formula C44H80NO8P, charge 0; SMILES CCCCC/C=C\C/C=C\CCCCCCCC(=O)OC[C@H](COP(=O)([O-])OCC[N+](C)(C)C)OC(=O)CCCCCCC/C=C\C/C=C\CCCCC
- 1'-[1,2-di-(9Z,12Z-octadecadienoyl)-sn-glycero-3-phospho]-3'-[1-(9Z,12Z-octadecadienoyl)-sn-glycero-3-phospho]-glycerol [trilinoleoyl 2-monolysocardiolipin(2−)]: CHEBI:83580; formula C63H110O16P2, charge -2; SMILES CCCCC/C=C\C/C=C\CCCCCCCC(=O)OC[C@@H](O)COP(=O)([O-])OCC(O)COP(=O)([O-])OC[C@@H](COC(=O)CCCCCCC/C=C\C/C=C\CCCCC)OC(=O)CCCCCCC/C=C\C/C=C\CCCCC
Right side:
- 1-(9Z,12Z)-octadecadienoyl-sn-glycero-3-phosphocholine [1-linoleoyl-sn-glycero-3-phosphocholine]: CHEBI:28733; formula C26H50NO7P, charge 0; SMILES CCCCC/C=C\C/C=C\CCCCCCCC(=O)OC[C@@H](O)COP(=O)([O-])OCC[N+](C)(C)C
- 1',3'-bis-[1,2-di-(9Z,12Z-octadecadienoyl)-sn-glycero-3-phospho]-glycerol [tetralinoleoyl cardiolipin(2−)]: CHEBI:83581; formula C81H140O17P2, charge -2; SMILES CCCCC/C=C\C/C=C\CCCCCCCC(=O)OC[C@H](COP(=O)([O-])OCC(O)COP(=O)([O-])OC[C@@H](COC(=O)CCCCCCC/C=C\C/C=C\CCCCC)OC(=O)CCCCCCC/C=C\C/C=C\CCCCC)OC(=O)CCCCCCC/C=C\C/C=C\CCCCC
Reaction SMILES (left to right): CCCCC/C=C\C/C=C\CCCCCCCC(=O)OC[C@H](COP(=O)([O-])OCC[N+](C)(C)C)OC(=O)CCCCCCC/C=C\C/C=C\CCCCC.CCCCC/C=C\C/C=C\CCCCCCCC(=O)OC[C@@H](O)COP(=O)([O-])OCC(O)COP(=O)([O-])OC[C@@H](COC(=O)CCCCCCC/C=C\C/C=C\CCCCC)OC(=O)CCCCCCC/C=C\C/C=C\CCCCC>>CCCCC/C=C\C/C=C\CCCCCCCC(=O)OC[C@@H](O)COP(=O)([O-])OCC[N+](C)(C)C.CCCCC/C=C\C/C=C\CCCCCCCC(=O)OC[C@H](COP(=O)([O-])OCC(O)COP(=O)([O-])OC[C@@H](COC(=O)CCCCCCC/C=C\C/C=C\CCCCC)OC(=O)CCCCCCC/C=C\C/C=C\CCCCC)OC(=O)CCCCCCC/C=C\C/C=C\CCCCC
Status: approved, chemically balanced.
Specific form of: 1'-[1,2-diacyl-sn-glycero-3-phospho],3'-[1-acyl-sn-glycero-3-phospho]-glycerol + a 1,2-diacyl-sn-glycero-3-phosphocholine = a cardiolipin + a 1-acyl-sn-glycero-3-phosphocholine (RHEA:33731)

Enzymes curated in Swiss-Prot (2 proteins, 2 organisms):
- Drosophila melanogaster (Fruit fly): Taz, Tafazzin (Q9V6G5; physiological direction left-to-right and right-to-left; experimental; PMID:22941046)
- Saccharomyces cerevisiae (strain ATCC 204508 / S288c) (Baker's yeast): TAZ1, Tafazzin (Q06510; physiological direction left-to-right and right-to-left; experimental; PMID:28202545)

Literature: PMID:22941046, PMID:28202545
